Ubiquinone biosynthesis in Vibrio atlanticus (strain LGP32) (Vibrio splendidus (strain Mel32))

Class: Cofactor biosynthesis

Member: 4-hydroxybenzoate octaprenyltransferase, gene ubiA (VS_3012), UniProt B7VMA0, EC 2.5.1.39
  all-trans-octaprenyl diphosphate + 4-hydroxybenzoate = 4-hydroxy-3-(all-trans-octaprenyl)benzoate + diphosphate [RHEA:27782]
  Cofactors: Mg(2+)
  Location: Cell inner membrane; Multi-pass membrane protein
  Function: Catalyzes the prenylation of para-hydroxybenzoate (PHB) with an all-trans polyprenyl group. Mediates the second step in the final reaction sequence of ubiquinone-8 (UQ-8) biosynthesis, which is the condensation of the polyisoprenoid side chain with PHB, generating the first membrane-bound Q intermediate 3-octaprenyl-4-hydroxybenzoate.
  Evidence for the pathway: by sequence model
Member: Ubiquinone biosynthesis O-methyltransferase, gene ubiG (VS_1937), UniProt B7VGS0, EC 2.1.1.222, 2.1.1.64
  a 3-demethylubiquinol + S-adenosyl-L-methionine = a ubiquinol + S-adenosyl-L-homocysteine + H(+) [RHEA:44380]
  a 3-(all-trans-polyprenyl)benzene-1,2-diol + S-adenosyl-L-methionine = a 2-methoxy-6-(all-trans-polyprenyl)phenol + S-adenosyl-L-homocysteine + H(+) [RHEA:31411]
  Function: O-methyltransferase that catalyzes the 2 O-methylation steps in the ubiquinone biosynthetic pathway.
  Evidence for the pathway: by sequence model
Regulator: Probable protein kinase UbiB, gene ubiB (VS_0100), UniProt B7VHC3, EC 2.7.-.-
  Location: Cell inner membrane; Single-pass membrane protein
  Function: Is probably a protein kinase regulator of UbiI activity which is involved in aerobic coenzyme Q (ubiquinone) biosynthesis.
